One subsystem of González-Domenech2012_MetabolicNetwork_iCG230 (BioModels MODEL1110130001), a genome-scale metabolic model of Blattabacterium cuenoti: 1 reaction.

reaction | equation | compartment | EC | gene rule | PMID
_5'-nucleotidase (dTMP) | dTMP_C10H13N2O8P + H2O_H2O -> Phosphate_HO4P + Thymidine_C10H14N2O5 | cytosol | 3.1.3.5 | - | -

Subsystem: Nucleotide Sugar Metabolism